glutathione disulfide:2,6-dichlorohydroquinone (chlorinating)
KEGG reaction R05402

Equation
Tetrachlorohydroquinone + 2 Glutathione <=> 2,3,6-Trichlorohydroquinone + Glutathione disulfide + Hydrochloric acid

Compounds
Glutathione (C00051, C10H17N3O6S)
Glutathione disulfide (C00127, C20H32N6O12S2)
Hydrochloric acid (C01327, HCl)
Tetrachlorohydroquinone (C03434, C6H2Cl4O2)
2,3,6-Trichlorohydroquinone (C07099, C6H3Cl3O2)

Substrate-product pairs
Glutathione / Glutathione disulfide (RC00011)
Tetrachlorohydroquinone / 2,3,6-Trichlorohydroquinone (RC01363)

Pathways
Chlorocyclohexane and chlorobenzene degradation (map00361)
Metabolic pathways (map01100)
Microbial metabolism in diverse environments (map01120)

Enzymes
tetrachlorohydroquinone reductive dehalogenase (EC 1.21.4.5)

Orthologs
tetrachlorohydroquinone reductive dehalogenase (pcpC, K15241)

Comment
tetrachloro-p-hyrodoquinone reductive dehalogenase, PcpC

Cross-references
RHEA: 56831
